Pathway figure: Our proposed model for two distinct pathways in ICL-induced ATR signaling
Paper: A novel interplay between the Fanconi anemia core complex and ATR-ATRIP kinase during DNA cross-link repair. Junya Tomida, et al. Nucleic Acids Res. 2013 Aug;41(14):6930-6941. PMC3737553, F6
Possible Homo sapiens genes, matched automatically to the figure's text: RAD17, ATRIP, TOPBP1, ATR

Caption: Our proposed model for two distinct pathways in ICL-induced ATR signaling. RPA complex accumulates on exposed ssDNA region surrounding the ICL (middle). RPA-ATRIP binding, which is facilitated by the FA core complex, promotes ATR recruitment. In the left side of the pathway, which is dependent on the FA core complex but not on the RAD17-TOPBP1 pathway, FANCI is phosphorylated, triggering FANCD2 monoubiquitination. In the right side, CHK1 is phosphorylated depending on the RAD17-TOPBP1 pathway, but the FA core complex is largely dispensable for the CHK1 activation.
